# caspase 1
KEGG ortholog K01370
Symbol: CASP1
EC: 3.4.22.36

Pathways
Efferocytosis (map04148)
Necroptosis (map04217)
Neutrophil extracellular trap formation (map04613)
NOD-like receptor signaling pathway (map04621)
Cytosolic DNA-sensing pathway (map04623)
C-type lectin receptor signaling pathway (map04625)
Amyotrophic lateral sclerosis (map05014)
Pathogenic Escherichia coli infection (map05130)
Shigellosis (map05131)
Salmonella infection (map05132)
Pertussis (map05133)
Legionellosis (map05134)
Yersinia infection (map05135)
Influenza A (map05164)
Coronavirus disease - COVID-19 (map05171)
Lipid and atherosclerosis (map05417)

Functional classification
KEGG Orthology (KO) > Brite Hierarchies > Protein families: metabolism > Peptidases and inhibitors
KEGG Orthology (KO) > Brite Hierarchies > Protein families: genetic information processing > Membrane trafficking
Enzymes > 3. Hydrolases > 3.4  Acting on peptide bonds (peptidases) > 3.4.22  Cysteine endopeptidases > 3.4.22.36  caspase-1
Peptidases and inhibitors > Cysteine peptidases > Family C14: caspase family
Membrane trafficking > Autophagy > Other autophagy associated proteins > TRIM-directed selective autophagy

Genes in model organisms
Homo sapiens (human): CASP1
Mus musculus (house mouse): Casp1
Rattus norvegicus (rat): Casp1
Danio rerio (zebrafish): caspbl, caspa

References
Keane KM et al. Cloning, tissue expression and regulation of rat interleukin 1 beta converting enzyme. Cytokine 7:105-10 (1995) PMID:7780029
Cerretti DP et al. Molecular cloning of the interleukin-1 beta converting enzyme. Science 256:97-100 (1992) PMID:1373520
